Receptor: IGDCC3
Organism: Homo sapiens
Protein name: Immunoglobulin superfamily DCC subclass member 3

Ligands in cell-cell communication lists:
1. WFIKKN2 (WAP, Kazal, immunoglobulin, Kunitz and NTR domain-containing protein 2): listed by Cellinker (via LIANA), ConnectomeDB2025, ICELLNET v2, LIANA consensus, NicheNet v2; PMID 32822567, 37398498
2. ICAM5 (Intercellular adhesion molecule 5): listed by ICELLNET v2; Cell adhesion; PMID 32822567
3. IGFBP7 (Insulin-like growth factor-binding protein 7): listed by ICELLNET v2; Growth factor; PMID 32822567
4. IGFBPL1 (Insulin-like growth factor-binding protein-like 1): listed by ICELLNET v2; Growth factor; PMID 32822567
5. LTF (Lactotransferrin): listed by ICELLNET v2; PMID 32822567